pathway: Biosynthesis of type II polyketide products

ModelSEED model template for Gram-positive bacteria, version 7. Each reaction is followed by the functional roles that bring it into a model.

Tetrangomycin <=> H2O + Tetrangulol (rxn04485; gapfilling)
Urdamycinone B + dTDP-beta-L-rhodinose <=> dTDP + 100-1 (rxn04494; gapfilling)
dTDP-D-olivose + 100-1 <=> dTDP + Urdamycin B (rxn14030; conditional)
epsilon-Rhodomycinone + dTDP-beta-L-daunosamine <=> dTDP + Rhodomycin D (rxn04516; conditional)
100-2 + dTDP-beta-L-rhodinose <=> dTDP + Urdamycin G (rxn04502; gapfilling)
dTDP-D-olivose + Urdamycin G <=> dTDP + Urdamycin A (rxn14253; conditional)
Premithramycin A1 + dTDP-beta-D-oliose <=> dTDP + Premithramycin A2' (rxn04549; conditional)
Premithramycin A2' + dTDP-beta-D-mycarose <=> dTDP + Premithramycin A3 (rxn04550; gapfilling)
Urdamycinone F <=> H2O + Aquayamycin (rxn04500; gapfilling)
Aquayamycin + dTDP-beta-L-rhodinose <=> dTDP + 100-2 (rxn04501; gapfilling)
S-Adenosyl-L-methionine + Aklanonic acid <=> S-Adenosyl-homocysteine + Aklanonic acid methyl ester (rxn04512; conditional)
H+ + Aklanonic acid methyl ester <=> Aklaviketone (rxn04513; conditional)
H+ + D 788-1 => CO2 + 13-Deoxycarminomycin (rxn04518; gapfilling)
Tetracenomycin F2 <=> H2O + Tetracenomycin F1 (rxn04531; gapfilling)
S-Adenosyl-L-methionine + 4-Demethylpremithramycinone <=> S-Adenosyl-homocysteine + H+ + Premithramycinone (rxn04547; conditional)
dTDP-D-olivose + Premithramycinone <=> dTDP + Premithramycin A1 (rxn13989; conditional)
S-Adenosyl-L-methionine + Nogalonic acid <=> S-Adenosyl-homocysteine + NAME (rxn07140; conditional)
NAME <=> Auraviketone (rxn07141; conditional)